Ortholog: L-serine kinase (ADP)
KEGG ortholog K23370
Symbol: serK
EC: 2.7.1.226

Reactions catalysed
  ADP + L-Serine <=> AMP + O-Phospho-L-serine (R12342)

Pathways
  Cysteine and methionine metabolism (map00270)
  Metabolic pathways (map01100)

Functional classification
  Enzymes > 2. Transferases > 2.7  Transferring phosphorus-containing groups > 2.7.1  Phosphotransferases with an alcohol group as acceptor > 2.7.1.226  L-serine kinase (ADP)

Cross-references
  COG: COG1475

References
  Makino Y et al. An archaeal ADP-dependent serine kinase involved in cysteine biosynthesis and serine metabolism. Nat Commun 7:13446 (2016) PMID:27857065
